Relations of Homo sapiens MATCAP1 in Comparative Toxicogenomics Database, through Pathway Commons

MATCAP1 is affected by N(alpha)-methyl-L-tryptophan [PMID 31054353]; acrylamide [PMID 32763439]; benzo[a]pyrene [PMID 27901495]; benzo[e]pyrene [PMID 30157460]; doxorubicin [PMID 29803840]; methapyrilene [PMID 30157460]; quercetin [PMID 21632981]; sulforaphane [PMID 31838189]; sunitinib [PMID 31533062]; valproic acid [PMID 29154799].